Drug: Salcaprozate sodium (USAN)
KEGG drug D05787

[Properties]
Formula: C15H20NO4. Na
Exact mass: 301.1290
Mol weight: 301.31

[Efficacy]
Oral absorption promoter

[Cross-references]
CAS: 203787-91-1
PubChem: 47207448
LigandBox: D05787
